Reaction: 2,6-Dihydroxypseudooxynicotine (MNXM1368966) + a reduced two electron carrier (MNXM36) = 6-hydroxypseudooxynicotine (MNXM1412) + Acceptor (MNXM8975) + H2O (WATER)
Not balanced or not checked.
Compounds:
- 2,6-Dihydroxypseudooxynicotine (MNXM1368966; seedM:cpd14710), C10H15N2O3, charge 1, SMILES C[NH2+]CCCC(=O)C1=CCC(=O)NC1=O
- a reduced two electron carrier (MNXM36; metacycM:Donor-H2), H4*, charge 0, SMILES [H][*]([H])([H])[H]
- 6-hydroxypseudooxynicotine (MNXM1412; chebi:58682), C10H15N2O2, charge 1, SMILES C[NH2+]CCCC(=O)C1=CN=C(O)C=C1
- Acceptor (MNXM8975; keggC:C00028)
- H2O (WATER; mnx:WATER), H2O, charge 0, SMILES [H]O[H]

The same reaction in each source database:
- ModelSEED: H2O + 6-Hydroxypseudooxynicotine + Acceptor = 2,6-Dihydroxypseudooxynicotine + Donor-H2

Names: R162-RXN.c; 6-hydroxypseudooxynicotine dehydrogenase
EC numbers: 1.5.99.-; 1.5.99.14 (6-hydroxypseudooxynicotine dehydrogenase)
Source identifiers: ModelSEED rxn20670
MetaNetX MNXR196524
